Complement Pathway: New Insights into Immunometabolic Signaling in Diabetic Kidney Disease
The Complement Pathway: New Insights into Immunometabolic Signaling in Diabetic Kidney Disease. Sih Min Tan, et al. Antioxid Redox Signal.  October 2022;37(10-12):781-801. PMC9587781, F5

Complement and the gut–kidney axis. During diabetes, there is an increase in serum levels of the anaphylatoxins, C3a and C5a, which ligate C3aR and C5aR1, respectively, on intestinal epithelial cells, leading to activation of the ERK pathway and IL-8 production. It is believed that this may be able to promote increased intestinal permeability. There is evidence that C5aR1 ligation decreases claudin-1 expression. The increased intestinal permeability permits the translocation of bacterial endotoxin and systemic inflammation, which may contribute to renal dysfunction. Whether C3a and C5a have direct effects at the level of the gut, or further downstream in diabetes has not yet been fully elucidated. Color images are available online.

Automatic matches of the figure's words to Homo sapiens gene names (unchecked): C3, ERVK-2, C3AR1, CXCL8, EPHB2, MAPK1, MAPK3, C5, C5AR1, CLDN7
